Organisms with evidence: Oryza sativa, Oryza sativa
Source: PlantCyc 17.0

Steps:
1. (2S)-naringenin + a reduced [NADPH-hemoprotein reductase] + dioxygen => 2-hydroxynaringenin + an oxidized [NADPH-hemoprotein reductase] + H2O + H+ (EC 1.14.14.162)
   enzyme: naringenin 2-hydroxylase [Oryza sativa], encoded by CYP93G2; evidence: PMID 20647377. Note: The P450 monoxygenase CYP93G2 was analyzed by recombinant enzyme assays and with transgenic arabidopsis and in a CYP93G2 T-DNA insertion mutant rice. The expressed protein is closely related to Sorghum CYP93G3 with 69.7% sequence identity, has 518 amino acids with a signature sequences of a pro hinge region, an oxygen-binding pocket and a heme-binding motif of P450 enzymes.
2. 2-hydroxynaringenin <=> 1-(4-hydroxyphenyl)-3-(2,4,6-trihydroxyphenyl)propane-1,3-dione (spontaneous)
3. 1-(4-hydroxyphenyl)-3-(2,4,6-trihydroxyphenyl)propane-1,3-dione + UDP-α-D-glucose => 3-C-glucosyl-2,4,4',6-tetrahydroxydibenzoylmethane + UDP + H+ (EC 2.4.1.360)
   enzyme: 2,4,4',6-tetrahydroxydibenzoylmethane 3-C-glucosyltransferase [Citrus japonica], encoded by CGT; evidence: PMID 28370711, 23246521. Note: Citrus plants contain a large amount of C-glycosylflavonoids in their fruits and leaves, including both mono- and di-C-glucosides [PMID 11397442, 17960080]. These compounds are formed from flavonoids by the action of C-glycosyltransferases (CGTs). A search of the EST database of citrus plants using a buckwheat CGT gene as a query identified several candidates that were highly similar to each other. Using primers designed based on these sequences, a GCT gene was amplified from a Citrus japonica (Kumquat) cDNA library. The deduced amino acid sequence of the kumquat CGT gene is more than 98% identical to CGTs from othe citrus trees, and 48% and 44% identical to the enzymes from rice and buckwheat, respectively. The gene was cloned with a His6 tag and expressed in Escherichia coli, and the recombinant protein was purified. When assayed with the flavanone 2-hydroxynaringenin, C-glucosylation activity was observed. The enzyme does not act directly on 2-hydroxynaringenin, but on its open-circular form 1-(4-hydroxyphenyl)-3-(2,4,6-trihydroxyphenyl)propane-1,3-dione, which exists in equilibrium with 2-hydroxynaringenin. In acidic conditions the product of this glycosylation undergoes dehydration to form vitexin and isovitexin This conversion is probably the result of the activity of another enzyme. The second C-glucosylation appears to also require the open circular form, as the enzyme does not act on vitexin and isovitexin. The product of this second glucosylation also undergoes dehydration under acidic conditions, forming vicenin-2. The results indicate that the citrus CGT is able to catalyze both the first C-glucosylation and the successive second C-glucosylation of flavonoids. In addition to its activity against the open circular forms of 2-hydroxyflavanones such as 2-hydroxynaringenin and 2,5,7-trihydroxyflavanone, the enzyme was also active against flavonoids having 2',4',6'-trihydroxyacetophenone-like structures such as phloretin, 2,4,6-trihydroxybenzophenone, 2',4',6'-trihydroxyacetophenone, 2,4,6-trihydroxybenzaldehyde, and maclurin, although with 2',4',6'-trihydroxyacetophenone, 2,4,6-trihydroxybenzaldehyde, and maclurin the enzyme formed only mono-C-glucosides. UDP-xylose could be used as an alternative sugar donor. The enzyme did not act on compounds without the 2',4',6'-trihydroxyacetophenone structure, such as (2S)-naringenin, apigenin, quercetin, isoliquiritigenin, n-propyl gallate, and 2,4'-dihydroxyacetophenone. Expression of the enzyme in Escherichia coli resulted in conversion of both 2-hydroxynaringenin and phloretin to their respective di-C-glucosides. Expression of the gene was detected in all of the plant organs included in the analyses, but particularly in the leaves and the flowers.
   enzyme: 8C-naringenin dibenzoylmethane tautomer glucosyltransferase [Fagopyrum esculentum], encoded by UGT708C1; activated by Al3+. Note: The enzymatic activity to C-glucosylate 2-hydroxyflavanones in 6C and 8C position of the A-ring was detected in crude enzyme extracts of Fagopyrum esculentum. The protein was partially purified and biochemically characterized. The C-glycosyl glucosyltransferase was shown to catalyze the formation of 6C-glucosyl-2-hydroxynaringenin and 8C-glucosyl-2-hydroxynaringenin from the respective 2-hydroxylated naringenin precursors. It also carried out the 6C- and 8C-glucosylation of 2,5,7-trihydroxyflavanone (open tautomeric form) to generate 6C-glucosyl-2,5,7-trihydroxyflavanone and 8C-glucosyl-2,5,7-trihydroxyflavanone, respectively.
   enzyme: 6C-naringenin dibenzoylmethane tautomer glucosyltransferase [Fagopyrum esculentum], encoded by UGT708C1; activated by Al3+. Note: The enzymatic activity to C-glucosylate 2-hydroxyflavanones in 6C and 8C position of the A-ring was detected in crude enzyme extracts of Fagopyrum esculentum. The protein was partially purified and biochemically characterized. The C-glycosyl glucosyltransferase was shown to catalyze the formation of 6C-glucosyl-2-hydroxynaringenin and 8C-glucosyl-2-hydroxynaringenin from the respective 2-hydroxylated naringenin precursors. It also carried out the 6C- and 8C-glucosylation of 2,5,7-trihydroxyflavanone (open tautomeric form) to generate 6C-glucosyl-2,5,7-trihydroxyflavanone and 8C-glucosyl-2,5,7-trihydroxyflavanone, respectively.
   enzyme: 6C-naringenin dibenzoylmethane tautomer glucosyltransferase [Oryza sativa], encoded by CGT; evidence: PMID 19411659. Note: A protein fraction from rice tissues with C-glycosyltransferase activity was chromatographically purified, and sequenced. The protein sequence was blasted against the rice genome and the corresponding gene isolated and cloned. The gene named OsCGT belongs to the O-glycosyltransferase family, but specifically C-glycosylates and has negligible O-glycosyltransferase activity.
   enzyme: C-glucosyltransferase [Oryza sativa], encoded by CGT; evidence: PMID 19411659. Note: A protein fraction from rice tissues with C-glycosyltransferase activity was chromatographically purified, and sequenced. The protein sequence was blasted against the rice genome and the corresponding gene isolated and cloned. The gene named OsCGT belongs to the O-glycosyltransferase family, but specifically C-glycosylates and has negligible O-glycosyltransferase activity.
4. 3-C-glucosyl-2,4,4',6-tetrahydroxydibenzoylmethane <=> 6-C-glucosyl-2-hydroxynaringenin (spontaneous)
5. 3-C-glucosyl-2,4,4',6-tetrahydroxydibenzoylmethane => isovitexin + H2O (EC 4.2.1)
   enzyme: 2-hydroxynaringenin-6C-glucoside dehydratase [Oryza sativa], gene not recorded; evidence: PMID 19411659. Note: A protein activity that converts 2-hydroxyflavanone-C-glucosides to their corresponding 6C-glucosides. It is 2-hydroxyflavanone-C-glucoside dehydratase which is also present in etiolated wheat seedlings, another species that accumulates 6C-glucosides. This enzyme is necessary for the completion of flavone-C-glycoside biosynthesis.
   follows step 3
6. 3-C-glucosyl-2,4,4',6-tetrahydroxydibenzoylmethane => vitexin + H2O (EC 4.2.1)
   enzyme: 2-hydroxyflavanone-C-glucoside dehydratase [Oryza sativa], gene not recorded; evidence: PMID 19411659. Note: A protein activity that converts 2-hydroxyflavanone-C-glucosides to their corresponding 6C-glucosides. It is 2-hydroxyflavanone-C-glucoside dehydratase which is also present in etiolated wheat seedlings, another species that accumulates 6C-glucosides. This enzyme is necessary for the completion of flavone-C-glycoside biosynthesis.
   follows step 3

Genes (3): CYP93G2, CGT, UGT708C1

This is the pathway naringenin C-glucosylation

Identifier: PWY-6602
Pathway class: Flavanone Biosynthesis
Expected taxonomic range: Viridiplantae
References: PMID 20647377, 19411659

Summary:
C-glycosylflavanones are widely present as secondary metabolites in plants. The sugars are attached directly to the flavonoid skeleton. This makes such flavonoids resistant to acid hydrolysis. The accumulation of C-glycosylflavones has been used by taxonomists in chemosystematics studies of certain families like Compositae. C-glycosyl flavones have been isolated from a number of plant sources; flavoayamenin and luteoayamenin from petals of Iris nertshinskia, and swertisin and swertiajaponin. In cereals, the C-glycosylflavones are involved in several important physiological functions including plant defense and are also valuable as nutritive components [PMID 20647377]. These phytocompounds have been shown to have several useful metabolic benefits as antioxidants, in cereals they are usually localized in the bran which is not consumed, therefore to metabolically engineer these useful compounds into the endosperm tissue (the consumed portion) it is necessary to know the biochemical machinery underlying the biosynthesis of these compounds [PMID 19411659]. C-glycosylation is suggested to occur much earlier than O-glycosylation of flavonoid biosynthesis, in which the glycosylation occurs only at the terminal stages. In cereals the C-glycosylation is carried out in concert by the CGT and a dehydratase which act on the 2-hydroxyflavonones. This is an alternate route for the production of flavonoid metabolites [PMID 19411659]
